Caption: POMC processing pathway and constitutive-like secretion. The pathways leading from POMC to 18-kDa fragment-NH2 and JP-NH2 are illustrated. Cleavages by prohormone convertase 1/3 (PC1/3) proceed in the order indicated (). The first cleavage generates ABI and β-lipotropin (data not shown). ABI is cleaved to produce 18-kDa fragment and ACTH (data not shown); 18-kDa fragment can be amidated by PAM only after carboxypeptidase E (CPE) removes the C-terminal basic amino acids, generating 18-kDa fragment Gly. Pulse-chase metabolic labeling studies demonstrated that about half of the 18-kDa fragment is amidated before further cleavage (); cleavage by PC1/3 produces 16-kDa fragment and JP-NH2 or JP-Gly, which is then amidated. Antibodies specific for the γ3MSH region of POMC and for the amidated C terminus shared by 18-kDa fragment-NH2 and JP-NH2 were validated previously (). Red symbol, N-linked glycan. These post-translational modifications occur as newly synthesized POMC travels through the secretory pathway. POMC cleavage begins in the TGN, and processing continues as immature secretory granules form mature secretory granules over a period of ∼2 h. Secretion of the final products of POMC processing (16-kDa fragment, JP-NH2, ACTH, and β-lipotropin) can be stimulated by application of secretagogues like BaCl2. Secretion of several biosynthetic intermediates (ABI, 18-kDa fragment) occurs in the absence of a stimulus and is referred to as constitutive-like secretion.
Paper: Adaptor Protein-1 Complex Affects the Endocytic Trafficking and Function of Peptidylglycine α-Amidating Monooxygenase, a Luminal Cuproenzyme. Mathilde L. Bonnemaison, et al. J Biol Chem. 2015 Aug 28;290(35):21264-21279. PMC4571858, FIGURE 1
Pathway figure: POMC processing pathway and constitutive-like secretion
